Pathway figure: The carotenoid biosynthetic pathway
Paper: Genome-Based Examination of Chlorophyll and Carotenoid Biosynthesis in Chlamydomonas reinhardtii. Martin Lohr, et al. Plant Physiol. 2005 May;138(1):490-515. PMC1104202, F2
Possible Homo sapiens genes, matched automatically to the figure's text: IDS, SLC26A4, GCGR, CD2AP

Caption: The carotenoid biosynthetic pathway. The names of the major carotenoids present in C. reinhardtii are in bold. Pigments in brackets have not yet been observed in C. reinhardtii. Full enzyme names are as follows: DXS, 1-deoxy-d-xylulose-5-phosphate synthase; DXR, 1-deoxy-d-xylulose-5-phosphate reductoisomerase; CMS, 4-diphosphocytidyl-2-C-methyl-d-erythritol synthase; CMK, 4-diphosphocytidyl-2-C-methyl-d-erythritol kinase; MCS, 2-C-methyl-d-erythritol 2,4-cyclodiphosphate synthase; HMS, 1-hydroxy-2-methyl-2-(E)-butenyl-4-diphosphate synthase; IDS, isopentenyl diphosphate:dimethylallyl diphosphate synthase; IDI, isopentenyl diphosphate:dimethylallyl diphosphate isomerase; GGPS, geranylgeranyl pyrophosphate synthase; PSY, phytoene synthase; PDS, phytoene desaturase; ZDS, ζ-carotene desaturase; CRTISO, carotenoid isomerase; LCYB, lycopene β-cyclase; LCYE, lycopene ɛ-cyclase; CHYB, carotene β-hydroxylase; CHYE, carotene ɛ-hydroxylase; ZEP, zeaxanthin epoxidase; VDE, violaxanthin deepoxidase; NSY, neoxanthin synthase; LSY, loroxanthin synthase; BKT, carotene β-ketolase; and GGR, geranylgeranyl reductase. In the case of multiple commonly used synonyms, see ; abbreviations indicative of enzymatic function were preferred. Throughout the text, the same abbreviations, in capital letters, are used for protein and gene designations, the latter being italicized. For chemical structures of intermediates in the MEP pathway, see , and for chemical structures of later intermediates, see or .
